Curated chemical-gene interactions, Comparative Toxicogenomics Database
Organism: Homo sapiens

The compound analog results in decreased phosphorylation of protein:
- AKT1, CDK4, MAPK1, MAPK3 (PMID 28322778)

The compound analog results in decreased expression of protein:
- CCND1, RELA (PMID 28322778)

The compound analog results in increased expression of protein:
- CDKN1A (PMID 28322778)

Effects on cell and tissue processes:
- the compound analog results in increased apoptotic process, in MCF-7 Cells (PMID 28322778)
- the compound analog results in increased cell death, in MCF-7 Cells (PMID 28322778)
- the compound analog results in increased negative regulation of mitotic cell cycle, in MCF-7 Cells (PMID 28322778)
- the compound analog results in decreased wound healing, spreading of cells, in MCF-7 Cells (PMID 28322778)

Compound: NKCT1 protein, Naja kaouthia (MeSH C000591546)
